3-aminoavenalumate diazotase
Rhea reaction RHEA:78999

Enzyme classification: EC 6.7.1.2, 3-aminoavenalumate diazotase
Equation: 3-aminoavenalumate + nitrite + ATP = 3-diazoavenalumate + AMP + diphosphate + H2O
Left side:
- 3-aminoavenalumate: CHEBI:229669; formula C11H10NO3, charge -1; SMILES Nc1cc(/C=C/C=C/C(=O)[O-])ccc1O
- nitrite: CHEBI:16301; formula NO2, charge -1; SMILES O=N[O-]
- ATP [ATP(4−)]: CHEBI:30616; formula C10H12N5O13P3, charge -4; SMILES Nc1ncnc2c1ncn2[C@@H]1O[C@H](COP(=O)([O-])OP(=O)([O-])OP(=O)([O-])[O-])[C@@H](O)[C@H]1O
Right side:
- 3-diazoavenalumate: CHEBI:229670; formula C11H7N2O3, charge -1; SMILES [N-]=[N+]=C1C=C(/C=C/C=C/C(=O)[O-])C=CC1=O
- AMP [adenosine 5'-monophosphate(2−)]: CHEBI:456215; formula C10H12N5O7P, charge -2; SMILES Nc1ncnc2c1ncn2[C@@H]1O[C@H](COP(=O)([O-])[O-])[C@@H](O)[C@H]1O
- diphosphate [diphosphate(3−)]: CHEBI:33019; formula HO7P2, charge -3; SMILES O=P([O-])([O-])OP(=O)([O-])O
- H2O [water]: CHEBI:15377; formula H2O, charge 0; SMILES O
Reaction SMILES (left to right): NC1=CC(/C=C/C=C/C(=O)[O-])=CC=C1O.O=N[O-].NC1=NC=NC2=C1N=CN2[C@@H]1O[C@H](COP(=O)([O-])OP(=O)([O-])OP(=O)([O-])[O-])[C@@H](O)[C@H]1O>>[N-]=[N+]=C1C=C(/C=C/C=C/C(=O)[O-])C=CC1=O.NC1=NC=NC2=C1N=CN2[C@@H]1O[C@H](COP(=O)([O-])[O-])[C@@H](O)[C@H]1O.O=P([O-])([O-])OP(=O)([O-])O.[H]O[H]
Status: approved, chemically balanced.
Cross-references: MetaCyc RXN-24103; KEGG R13241

Enzymes curated in Swiss-Prot (1 proteins, 1 organisms):
- Streptomyces sp: avaA6, 3-aminoavenalumate diazotase (P0DXD8; physiological direction left-to-right; experimental; PMID:36115045)

Literature: PMID:36115045, PMID:38213839
